Automatic matches of the figure's words to Homo sapiens gene names (unchecked): CD80, CD86, CD28, CTLA4, ZAP70

Caption: T cell immune checkpoints for anti‐tumor immunity. There are three major T cell activation signals, signal 1, signal 2 and signal 3. Signal 1 is MHC‐antigen‐peptide complex‐TCR signal that activate tyrosine kinases including ZAP70. Signal 2 is the co‐stimulatory signals from CD28, in which mostly PI3 kinase is involved. Signal 3 is the cytokine receptor signals that activate the JAK/STAT pathway. T cell activation by TCR, co‐simulators, and cytokines is blocked by (1) PD‐1, (2) CTLA4, and (3) SOCS.
Paper: Suppressors of cytokine signaling: Potential immune checkpoint molecules for cancer immunotherapy. Shunsuke Chikuma, et al. Cancer Sci. 2017 Apr;108(4):574-580. PMC5406529, Figure 1
Pathway figure: T cell immune checkpoints for anti‐tumor immunity
